EC 3.4.21.62: Subtilisin (BRENDA) (part 8 of 11)
Reaction: Hydrolysis of proteins with broad specificity for peptide bonds, and a preference for a large uncharged residue in P1. Hydrolyses peptide amides
Cloning in Dichelobacter nodosus: vector pET22b-AprB2 encoded residues 1-474 of the AprB2 precursor with a C-terminal His6 transformed into Escherichia coli DH5alpha. Expression construct transformed into Escherichia coli strain Rosetta-Gami(DE3)pLysS [Wong 2010]; vector pET22b-AprV2 encoded residues 1-474 of the AprV2 precursor with a C-terminal His6 tag transformed into Escherichia coli strain Rosetta-Gami(DE3)pLysS [Wong 2010]; vector pET22b-BprB encoded residues 1-476 of BprB with a C-terminal His6 tag transformed into Escherichia coli strain Rosetta-Gami(DE3)pLysS [Wong 2010]; vector pET22b-BprV encoded residues 1-476 of BprV with a C-terminal His6 tag and transformed into Escherichia coli strain Rosetta-Gami(DE3)pLysS [Wong 2010]
Purification in Dichelobacter nodosus: by affinity chromatography [Wong 2010]
Names used in Dichelobacter nodosus: subtilisin-like protease [Wong 2010]; BprB [Wong 2011]; BprV [Wong 2011]; subtilisin-like protease AprV2 [Kennan 2010]

Protein in Fusarium equiseti: gene prtS8A [Juntunen 2015a]; studied in [Juntunen 2015b]
Substrates and products in Fusarium equiseti: beta-casein + H2O -> ? (from bovine milk) [Juntunen 2015a]; Cytochrome c + H2O -> ? (from equine heart) [Juntunen 2015a]; the Fusarium equiseti Fe protease has a broad substrate specificity, almost all amino acid residues are accepted at position P1, even though it shows some preference for cleavage at the C-terminal side of asparagine and histidine residues. The S4 subsite of Fe protease favors aspartic acid and threonine, substrate specificity and comprison to other subtilisin and selected fungal subtilisin-like proteases, overview [Juntunen 2015a]; Suc-Ala-Ala-Pro-Phe-4-nitroanilide + H2O -> Suc-Ala-Ala-Pro-Phe + 4-nitroaniline [Juntunen 2015a, Juntunen 2015b]; ubiquitin + H2O -> ? (from bovine blood cells) [Juntunen 2015a]; beta-casein + H2O -> ? [Juntunen 2015b]; the Fe protease is active against beta-casein, while it shows poor activity with cytochrome c and ubiquitin. beta-Casein is fully digested, while cytochrome c and ubiquitin are not. Autoproteolytic degradation (autoproteolysis) of the purified recombinant Fe protease. The Fe protease has a broad substrate specificity: almost all amino acid residues are accepted at positions P1-4 and P1'-P4'. The protease has a slight preference for His and Asn in position P1. There are only two amino acids, Pro and Asp, which are rarely found in position P1. Hydrophobic amino acids are overrepresented in position P2, but Gly, Asp, and the aromatic amino acids Phe and Tyr are rarely found in P2. Gly and Thr are favored in position P3 and Thr and Asp in position P4. Tyrosine is common in the P1' position, unlike Phe which is rarely found in position P1'. Compared to other proteases, the Fe protease has unique cleavage site specificity [Juntunen 2015b]
Metals and ions in Fusarium equiseti: Ca2+ (required, the presence of a low-affinity Ca2+ binding site formed by the backbone carbonyls cannot be excluded based on the amino acid sequence comparisons) [Juntunen 2015a]; Mg2+ (required) [Juntunen 2015a, Juntunen 2015b]; Ca2+ (required, the enzyme sequence contains a low-affinity Ca2+ binding site) [Juntunen 2015b]
Inhibitors (-) in Fusarium equiseti: H2O2 (the enzyme activity is reduced to 68% after a 20-min incubation with 0.33% hydrogen peroxide at 25°C in Tris buffer, substrate suc-Ala-Ala-Pro-Phe-4-nitroanilide, recombinant enzyme) [Juntunen 2015b]
KM in Fusarium equiseti: Michaelis-Menten kinetics using Lineweaver-Burk and Hanes plots at pH 8.5 and 22°C, purified recombinant enzyme [Juntunen 2015a]; Michaelis-Menten kinetics using Lineweaver-Burk and Hanes plots [Juntunen 2015b]; 0.43 mM for Suc-Ala-Ala-Pro-Phe-4-nitroanilide (recombinant enzyme, pH 8.5, 22°C) [Juntunen 2015b]
kcat in Fusarium equiseti: 137 s-1 for Suc-Ala-Ala-Pro-Phe-4-nitroanilide (recombinant enzyme, pH 8.5, 22°C) [Juntunen 2015b]
kcat/KM in Fusarium equiseti: 318.6 mM-1 s-1 for Suc-Ala-Ala-Pro-Phe-4-nitroanilide (recombinant enzyme, pH 8.5, 22°C) [Juntunen 2015b]
Function in Fusarium equiseti: evolution (the subtilisin-like proteases share the same catalytic mechanism as the trypsin-like proteases, depending upon the hydroxyl group of a serine residue. The catalytic triad of subtilisin-like proteases is composed of Asp, His, and Ser. Due to its different specificity compared to the members of the S8 family of clan SB of proteases, the Fe protease might be a protease distinct from previously defined IUBMB groups of proteases, it is no member of the the S8 peptidase family) [Juntunen 2015a]; evolution (the enzyme belongs to the S8 peptidase family) [Juntunen 2015b]; the Fe protease contains an insertion (amino acids 168-173 of the mature sequence) which is not present in the proteinase K sequence [Juntunen 2015b]
Localisation in Fusarium equiseti: extracellular [Juntunen 2015a, Juntunen 2015b]
Post-translational modification in Fusarium equiseti: proteolytic modification (sites of primary autoproteolysis of the purified recombinant Fe protease are Leu2-Thr3, Gly11-Leu12, Trp143-Ala144, Ala173-Ser174, Ala179-Asn180, and Trp219-Tyr220 (numbered according to the amino acids in the mature protease)) [Juntunen 2015a]; proteolytic modification (sites of primary autoproteolysis of the purified recombinant Fe protease areLeu2-Thr3, Gly11-Leu12, Trp143-Ala144, Ala173-Ser174, Ala179-Asn180, and Trp219-Tyr220 (numbered according to the amino acids in the mature protease)) [Juntunen 2015a]; proteolytic modification (autoproteolytic degradation (autoproteolysis) of the purified recombinant Fe protease) [Juntunen 2015b]
Subunits in Fusarium equiseti: x * 29000, native enzyme, SDS-PAGE, x * 29141, sequence calculation, x * 29140, recombinant enzyme, mass spectrometry [Juntunen 2015a]; N-terminal and internal amino acid sequencing, overview [Juntunen 2015a]; x * 29000, recombinant extracellular enzyme, SDS-PAGE, x * 29141, sequence calculation [Juntunen 2015b]; enzyme N-terminal sequencing and mass spectrometric analysis [Juntunen 2015b]
Molecular weight in Fusarium equiseti: 29000 Da (x * 29000, native enzyme, SDS-PAGE, x * 29141, sequence calculation, x * 29140, recombinant enzyme, mass spectrometry) [Juntunen 2015a]; 29140 Da (x * 29000, native enzyme, SDS-PAGE, x * 29141, sequence calculation, x * 29140, recombinant enzyme, mass spectrometry) [Juntunen 2015a]; 29141 Da (x * 29000, native enzyme, SDS-PAGE, x * 29141, sequence calculation, x * 29140, recombinant enzyme, mass spectrometry) [Juntunen 2015a]
pH optimum in Fusarium equiseti: 10 (with beta-casein) [Juntunen 2015a]; 10 [Juntunen 2015b]
pH range in Fusarium equiseti: 6-10 (over 60% of maximum activity at pH 6-10, with a sharp decline in activity above pH 10, at 50°C, profile overview) [Juntunen 2015a]; 6-11 (over 60% of maximum activity at range pH 6-10. The optimal pH for casein hydrolysis is pH 10, activity decreases strongly at pH 11 and a drastic loss of activity is observed at pH 12) [Juntunen 2015b]
Temperature optimum in Fusarium equiseti: 60 °C (recombinant enzyme) [Juntunen 2015a]; 60 °C [Juntunen 2015b]
Temperature range in Fusarium equiseti: 30-70 °C (40% of maximal activity at 30°C and 70°C, 70% at 50°C, at pH 8.6, profile overview) [Juntunen 2015a]; 30-70 °C (70% of maximal activity at 50°C, maximal activity at 60°C, activity below 40% of maximal activity at 30°C, 40°C, and 70°C) [Juntunen 2015b]
pI in Fusarium equiseti: 9.3 (sequence calculation) [Juntunen 2015b]
Thermal stability in Fusarium equiseti: 30 °C (purified recombinant enzyme, 60 min, 70% activity remaining) [Juntunen 2015b]; 40 °C (purified recombinant enzyme, 60 min, 18% activity remaining) [Juntunen 2015b]; 50 °C (purified recombinant enzyme, 60 min, 1% activity remaining) [Juntunen 2015b]
Oxidation stability in Fusarium equiseti: the enzyme activity is reduced to 68% after a 20-min incubation with 0.33% hydrogen peroxide at 25°C in Tris buffer, substrate suc-Ala-Ala-Pro-Phe-4-nitroanilide, recombinant enzyme [Juntunen 2015b]
Cloning in Fusarium equiseti: gene prtS8A, DNA and amino acid sequence determination and analysis, fusion to the Trichoderma reesei cbh1 (cel7A) promoter and recombinant expression in Trichoderma reesei [Juntunen 2015a]; gene Fe prtS8A, DNA and amino acid sequence determination and analysis, sequence comparisons, recombinant expression of the enzyme under control of the Trichoderma reesei cbh1 (cel7A) promoter in Escherichia coli strain XL10-Gold, and functional recombinant expression in Trichoderma reesei protoplasts, the enzyme is secreted [Juntunen 2015b]
Purification in Fusarium equiseti: native extracellular enzyme from culture supernatant by anion exchangc chromatography, ammonium sulfate fractionation, hydrophobic interaction chromatography, ultrafiltration, and gel filtration, recombinant enzyme from Trichoderma reesei [Juntunen 2015a]
Application in Fusarium equiseti: industry (the enzyme shows excellent performance in stain removal from cotton fabric and good compatibility with several commercial laundry detergent formulations, suggesting that it has high potential for use in various industrial applications) [Juntunen 2015a]; detergent (the Fe protease has an excellent stain removal effect especially on blood and egg stains) [Juntunen 2015b]
Names used in Fusarium equiseti: Fe protease [Juntunen 2015a, Juntunen 2015b]; subtilisin-like protease [Juntunen 2015a]; Fe prtS8A [Juntunen 2015b]; subtilase-like protease [Juntunen 2015b]

Protein in Shewanella frigidimarina: A0A0B6XK99 [Qoura 2015]
Substrates and products in Shewanella frigidimarina: casein + H2O -> ? [Qoura 2015]
Activators (+) in Shewanella frigidimarina: aprotonin (10% activation at 1 mM) [Qoura 2015]; leupeptin (15% activation at 1 mM) [Qoura 2015]; phosphoramidon (20% activation at 1 mM) [Qoura 2015]
Inhibitors (-) in Shewanella frigidimarina: acetonitril (high concentrations of acetonitrile significantly decrease the enzyme activity by over 60%, most likely due to disrupting the enzyme structural integrity) [Qoura 2015]; antipain (35% inhibition at 1 mM, 95% at 5 mM) [Qoura 2015]; chymostatin (complete inhibition at 1 mM) [Qoura 2015]; E-64 (37% inhibition at 5 mM) [Qoura 2015]; the enzyme activity is not affected by various metal ions or non-specific protease inhibitors, e.g. bestatin, leupeptin, or pefabloc SC [Qoura 2015]; PMSF (complete inhibition at 10 mM, no effect at 0.01 mM) [Qoura 2015]; Urea (high concentrations (6 M) of urea significantly decrease the enzyme activity by over 60%, most likely due to disrupting the enzyme structural integrity) [Qoura 2015]
KM in Shewanella frigidimarina: Michaelis-Menten kinetics, Km is 0.175% w/v [Qoura 2015]
kcat in Shewanella frigidimarina: 5.186 s-1 for casein (recombinant enzyme, pH 8.0, 60°C) [Qoura 2015]
kcat/KM in Shewanella frigidimarina: 0.07114 mM-1 s-1 for casein (recombinant enzyme, pH 8.0, 60°C) [Qoura 2015]
Specific activity in Shewanella frigidimarina: 0.52 µmol/min/mg (purified recombinant enzyme, pH 8.0, 60°C) [Qoura 2015]
Function in Shewanella frigidimarina: initial in-silico sequence analysis and protein modelling reveal the dominant alpha-helical structural features embedding the catalytic residues Asp180, His213, and Ser364, which form the canonical catalytic triad of subtilisin-like serine protease. In the N-terminal region, a subtilisin-N domain is detected between residues Asp55 and Thr135 [Qoura 2015]
Localisation in Shewanella frigidimarina: the enzyme contains a 4.4 kDa/38 amino-acid signal sequence [Qoura 2015]
Subunits in Shewanella frigidimarina: x * 67000, about, sequence calculation [Qoura 2015]; in-silico structural modelling and analysis [Qoura 2015]
pH optimum in Shewanella frigidimarina: 8 (recombinant enzyme) [Qoura 2015]
pH range in Shewanella frigidimarina: 6-10 (activity range, over 65% of maximal activity within this range) [Qoura 2015]
Temperature optimum in Shewanella frigidimarina: 60 °C (recombinant enzyme) [Qoura 2015]
Temperature range in Shewanella frigidimarina: 80 °C (activity range, over 20% of maximal activity within this range) [Qoura 2015]
Thermal stability in Shewanella frigidimarina: 40 °C (purified recombinant enzyme, 45 h, 50% activity remaining, 90% remaning after 10 h) [Qoura 2015]; 55 °C (purified recombinant enzyme, 3 h, 35-40% activity remaining, inactivation after 7 h) [Qoura 2015]; 70 °C (purified recombinant enzyme, 1.5 h, 50% activity remaining, 15% after 2 h) [Qoura 2015]; 80-90 °C (purified recombinant enzyme, inactivation within 30 min) [Qoura 2015]
Storage in Shewanella frigidimarina: -20°C, purified recombinant enzyme, 55% activity remaining after 35 days [Qoura 2015]; -80°C, purified recombinant enzyme, 50% activity remaining after 35 days [Qoura 2015]
Cloning in Shewanella frigidimarina: gene ORF2, from a gene library of the psychrophilic bacterium Shewanella arctica, DNA and amino acid sequence determination and analysis, phylogenetic analysis, recombinant expression in Escherichia coli strain XLOLR and Tuner (DE3) pLacl from vector pET Blue-1, method optimization [Qoura 2015]
Purification in Shewanella frigidimarina: recombinant enzyme from Escherichia coli to homogeneity [Qoura 2015]
Application in Shewanella frigidimarina: detergent (enzyme SaP can be useful for industrial application operating over a broad temperature range, such as household detergent formulations) [Qoura 2015]
Names used in Shewanella frigidimarina: ORF2 [Qoura 2015]; SAP [Qoura 2015]; thermo-active subtilisin-like serine protease [Qoura 2015]

Protein in Arabidopsis thaliana: Arabidopsis genome contains 56 subtilase genes [Vartapetian 2011]; SBT1.4 (Q0WWH7) (ecotype Col-0, gene At3g14067) [Martinez 2015]; SBT1.9 (Q9FHA4) [Li 2015]
Substrates and products in Arabidopsis thaliana: azocasein + H2O -> ? [Li 2015]
Specific activity in Arabidopsis thaliana: 9.23 µmol/min/mg (purified recombinant MBP-tagged mature enzyme, pH 7.0, 25°C) [Li 2015]
Function in Arabidopsis thaliana: physiological function (acts extracellularly in the apoplast of stomatal precursor cells where it may be involved in the generation of signals responsible for stomata density regulation) [Vartapetian 2011]; physiological function (implicated in fragmentation of the membrane-bound transcription factor AtbZIP1723 and precursors of pectin methylesterase and rapid alkalinization growth factor) [Vartapetian 2011]; physiological function (the subtilase ALE1 is involved in the generation of peptide signals that are required for cuticle formation and epidermal differentiation during Arabidopsis embryo development) [Vartapetian 2011]; evolution (phylogenetic analysis, AtSASP and its putative orthologues clustering in one discrete group of subtilisin proteases in which no other Arabidospsis subtilisin protease is present. The enzyme function is at least partially conserved between Arabidopsis thaliana and Oryza sativa) [Martinez 2015]; malfunction (at maturity, enzyme knockout sasp-1 plants produce 25% more inflorescence branches and siliques, mostly due to an increased number of second and third order branches, than either the wild-type or the rescued lines) [Martinez 2015]; occurrence of the two variant forms of AtSASP can be due to posttranslational modifications [Martinez 2015]; physiological function (the enzyme downregulates branching and silique production during monocarpic senescence) [Martinez 2015]; evolution (the Arabidopsis thaliana genome encodes 56 subtilisin-like serine proteases (subtilases), enzyme AtSBT1.9 is a member of the subtilase subfamily 1) [Li 2015]
Localisation in Arabidopsis thaliana: the enzyme contains a signal peptide [Li 2015]
Source tissue in Arabidopsis thaliana: leaf (mRNA levels and enzyme activity increase during leaf senescence in leaves senescing during both the vegetative or the reproductive phase of the plant life cycle, but this increase is more pronounced in reproductive plants) [Martinez 2015]; the enzyme is expressed in all aboveground organs, but not in roots [Martinez 2015]
Post-translational modification in Arabidopsis thaliana: occurrence of the two variant forms of AtSASP can be due to posttranslational modifications [Martinez 2015]
Subunits in Arabidopsis thaliana: x * 59000-61000, zymogen enzyme form, DS-PAGE [Martinez 2015]; x * 117500, recombinant soluble mature enzyme AtSBT1.9 fused to maltose-binding protein, SDS-PAGE, x * 77500, about, mature untagged enzyme, sequence calculation [Li 2015]
pH optimum in Arabidopsis thaliana: 8 (recombinant enzyme) [Li 2015]
pH range in Arabidopsis thaliana: 4-10 (recombinant enzyme, over 40% of maximal activity within this range) [Li 2015]
Temperature optimum in Arabidopsis thaliana: 37 °C (recombinant enzyme) [Li 2015]
Temperature range in Arabidopsis thaliana: 18-70 °C (recombinant enzyme, over 50% of maximal activity within the range of 18-50°C, 40% of maximal activity at 60°C, 10% at 70°C) [Li 2015]
Cloning in Arabidopsis thaliana: gene At3g14067, DNA and amino acid sequence determination and analysis, phylogenetic analysis, recombinant expression in an enzyme-knockout line sasp-1 or SALK_147962 and functional complementation [Martinez 2015]; gene SBT1.9 or At5g67090, recombinant expression of soluble mature enzyme AtSBT1.9 fused to maltose-binding protein lacking the signal peptide in Escherichia coli BL21(DE3) [Li 2015]
Purification in Arabidopsis thaliana: recombinant mature enzyme AtSBT1.9 fused to maltose-binding protein from Escherichia coli BL21(DE3) by amylose affinity chromatography [Li 2015]
Names used in Arabidopsis thaliana: ALE1 subtilase [Vartapetian 2011]; S1P subtilase [Vartapetian 2011]; SDD1 subtilase [Vartapetian 2011]; SASP [Martinez 2015]; senescence-associated subtilisin protease [Martinez 2015]; AtSBT1.9 [Li 2015]; subtilase [Li 2015]; subtilase subfamily 1 member 9 [Li 2015]; subtilisin-like serine protease [Li 2015]

Protein in Alkalimonas collagenimarina: Q3O60_04565 (D0VYQ9) [Kurata 2010]
Substrates and products in Alkalimonas collagenimarina: casein + H2O -> ? (38% activity relative to gelatin as substrate. Also purified AcpII-C and AcpII-C-DELTAPA act well on casein) [Kurata 2010]; Collagen + H2O -> ? (81% activity relative to gelatin as substrate. Also purified AcpII-C and AcpII-C-DELTAPA act well on collagen) [Kurata 2010]; Elastin + H2O -> ? (7% activity relative to gelatin as substrate) [Kurata 2010]; Gelatin + H2O -> ? (best substrate for AcpII. Also purified AcpII-C and AcpII-C-DELTAPA act well on gelatin) [Kurata 2010]; glutaryl-Ala-Ala-Pro-Leu-p-nitroanilide + H2O -> glutaryl-Ala-Ala-Pro-Leu + p-nitroaniline (relative hydrolysis rate is 22%) [Kurata 2010]; Keratin + H2O -> ? (1.5% activity relative to gelatin as substrate) [Kurata 2010]; methoxysuccinyl-Ala-Ile-Pro-Met-p-nitroanilide + H2O -> methoxysuccinyl-Ala-Ile-Pro-Met + p-nitroaniline (is the most favorable substrate, relative hydrolysis rate is 100%) [Kurata 2010]; N-succinyl-Ala-Ala-Val-Ala-p-nitroanilide and keratin are poor substrates for AcpII, with relative hydrolysis rates of 1-1.5% of the activity toward N-succinyl-Ala-Ala-Pro-Phe-p-nitroanilide or gelatin, respectively [Kurata 2010]; N-succinyl-Ala-Ala-Pro-Met-p-nitroanilide + H2O -> N-succinyl-Ala-Ala-Pro-Met + p-nitroaniline (relative hydrolysis rate is 39%) [Kurata 2010]; N-succinyl-Ala-Ala-Pro-Phe-p-nitroanilide + H2O -> N-succinyl-Ala-Ala-Pro-Phe + p-nitroaniline (relative hydrolysis rate is 94%) [Kurata 2010]
Metals and ions in Alkalimonas collagenimarina: Ca2+ (enzyme activity and/or stability depends on the presence of divalent cations, probably Ca2+ ions, near the surface of the enzyme) [Kurata 2010]
Inhibitors (-) in Alkalimonas collagenimarina: EDTA (5 mM partially inhibits by 35%, in 100 mM Tris-HCl buffer, pH 7.0 at 15°C for 20 min) [Kurata 2010]; phenylmethylsulfonyl fluoride (1 mM completely inhibits, in 100 mM Tris-HCl buffer, pH 7.0 at 15°C for 20 min) [Kurata 2010]
Specific activity in Alkalimonas collagenimarina: 2.2 µmol/min/mg (toward keratin) [Kurata 2010]; 3-8 µmol/min/mg (toward casein) [Kurata 2010]; 10 µmol/min/mg (toward elastin) [Kurata 2010]; 115.9 µmol/min/mg (toward collagen) [Kurata 2010]; 143 µmol/min/mg (toward gelatin) [Kurata 2010]
Function in Alkalimonas collagenimarina: physiological function (AcpII comprises a prepropeptide, a catalytic domain that includes a protease-associated domain, and tandem repeat prepeptidase C-terminal domains) [Kurata 2010]
Subunits in Alkalimonas collagenimarina: x * 55000, SDS-PAGE, x * 65000, SDS-PAGE [Kurata 2010]
Molecular weight in Alkalimonas collagenimarina: 55000 Da (x * 55000, SDS-PAGE, x * 65000, SDS-PAGE) [Kurata 2010]; 65000 Da (x * 55000, SDS-PAGE, x * 65000, SDS-PAGE) [Kurata 2010]
pH optimum in Alkalimonas collagenimarina: 8.5-9 (in 100 mM glycine-NaOH buffer) [Kurata 2010]
Temperature optimum in Alkalimonas collagenimarina: 45 °C (at pH 9.5 in 100 mM glycine-NaOH buffer) [Kurata 2010]
Thermal stability in Alkalimonas collagenimarina: 40 °C (residual activity is 80%, 60%, or 3% of the original activity after 15 min incubation at 45°C, 50°C, or 55°C, respectively. CaCl2 slightly increases the thermal stability of AcpII up to 45°C, and the residual activity is decreased to 80% after incubation at 50°C for 15 min) [Kurata 2010]
Storage in Alkalimonas collagenimarina: -20°C [Kurata 2010]
Cloning in Alkalimonas collagenimarina: vectors pRSET-acpII, pRSET-acpII-tr (truncated AcpII Met1-Arg675), pRSET-acpII-C (catalytic domain of AcpII) and pRSET-acpII-C-DELTAPA (AcpII-C with the protease-associated domain deleted) expressed in Escherichia coli BL21(DE3) pLysS [Kurata 2010]
Purification in Alkalimonas collagenimarina: by ammonium sulfate precipitation, to almost homogeneity, 364fold with recovery of 24.9% of the original activity. AcpII-C and AcpII-C-DELTAPA purified 109- and 219fold, with overall yields of 6.9% and 0.36%, respectively [Kurata 2010]
Names used in Alkalimonas collagenimarina: AcpII [Kurata 2010]; Alkaline protease [Kurata 2010]; subtilisin-like protease [Kurata 2010]

Protein in Alkalihalobacillus gibsonii: studied in [Jakob 2013]
Variants in Alkalihalobacillus gibsonii: mimicking surface deamidation by substituting Gln by Glu and/or Asn by Asp might be a simple and fast protein reengineering approach for modulating enzyme properties such as activity, pH optimum, and thermal resistance, deamidation in five (N97, N253, Q37, Q200, and Q256) out of eight (N97, N154, N250, N253, Q37, Q107, Q200, and Q256) amino acids, comparison of wild-type and mutant enzymes, overview [Jakob 2013]; N115D (site-directed mutagenesis, inactive mutant) [Jakob 2013]; N154D (site-directed mutagenesis, the mutant has 107% proteolytc activity compared to the wild-type enzyme) [Jakob 2013]; N167D (site-directed mutagenesis, the mutant has 77% proteolytc activity compared to the wild-type enzyme) [Jakob 2013]; N205D (site-directed mutagenesis, the mutant has 113% proteolytc activity compared to the wild-type enzyme) [Jakob 2013]; N236D (site-directed mutagenesis, the mutant has 115% proteolytc activity compared to the wild-type enzyme) [Jakob 2013]; N242D (site-directed mutagenesis, the mutant has 118% proteolytc activity compared to the wild-type enzyme) [Jakob 2013]; N250D (site-directed mutagenesis, the mutant has 113% proteolytc activity compared to the wild-type enzyme) [Jakob 2013]; N253D (site-directed mutagenesis, the mutant has 135% proteolytc activity compared to the wild-type enzyme and shows a dramatic pH activity profiles shifted towards higher activity at lower pH range of pH 8.5-10) [Jakob 2013]; N253D/Q256E (site-directed mutagenesis, the mutant shows a dramatic pH activity profiles shifted towards higher activity at lower pH range of pH 8.5-10, the mutant has a 2fold increased activity compared to the wild-type enzyme with a thermal resistance increased by 2.4°C at pH 8.5) [Jakob 2013]; N60D (site-directed mutagenesis, the mutant has 32% proteolytc activity compared to the wild-type enzyme) [Jakob 2013]; N97D (site-directed mutagenesis, the mutant has 146% proteolytc activity compared to the wild-type enzyme) [Jakob 2013]; Q107E (site-directed mutagenesis, the mutant has 53% proteolytc activity compared to the wild-type enzyme) [Jakob 2013]; Q12E (site-directed mutagenesis, the mutant has 114% proteolytc activity compared to the wild-type enzyme) [Jakob 2013]; Q176E (site-directed mutagenesis, the mutant has 97% proteolytc activity compared to the wild-type enzyme) [Jakob 2013]; Q185E (site-directed mutagenesis, inactive mutant) [Jakob 2013]; Q200E (site-directed mutagenesis, the mutant has 125% proteolytc activity compared to the wild-type enzyme) [Jakob 2013]
Variants in Alkalihalobacillus gibsonii: Q230E (site-directed mutagenesis, the mutant has 107% proteolytc activity compared to the wild-type enzyme) [Jakob 2013]; Q256E (site-directed mutagenesis, the mutant has 129% proteolytc activity compared to the wild-type enzyme and shows a dramatic pH activity profiles shifted towards higher activity at lower pH range of pH 8.5-10) [Jakob 2013]; Q37E (site-directed mutagenesis, the mutant has 136% proteolytc activity compared to the wild-type enzyme) [Jakob 2013]
Subunits in Alkalihalobacillus gibsonii: x * 27000, recombinant enzyme, SDS-PAGE [Jakob 2013]
Molecular weight in Alkalihalobacillus gibsonii: 27000 Da (x * 27000, recombinant enzyme, SDS-PAGE) [Jakob 2013]
pH optimum in Alkalihalobacillus gibsonii: 8.6 [Jakob 2013]
Temperature optimum in Alkalihalobacillus gibsonii: 60 °C [Jakob 2013]
Thermal stability in Alkalihalobacillus gibsonii: thermostability profiles of purified wild-type enzyme, and mutants N253D, Q256E, and N253D/Q256E, overview [Jakob 2013]
Cloning in Alkalihalobacillus gibsonii: expression of wild-type and mutant enzymes in Bacillus subtilis strain DB104, subcloning in Escherichia coli strain DH5alpha [Jakob 2013]
Purification in Alkalihalobacillus gibsonii: recombinant wild-type and mutant enzymes from Bacillus subtilis strain DB104 by dialysis and anion and cation exchange chromatography [Jakob 2013]
Names used in Alkalihalobacillus gibsonii: Bacillus gibsonii alkaline protease [Jakob 2013]; BgAP [Jakob 2013]

Protein in Streptococcus suis: studied in [Bonifait 2010, Bonifait 2011]
Substrates and products in Streptococcus suis: contains the catalytic triad characteristic of subtilisin family proteinases: motif I (Asp200), motif II (His239), and motif III (Ser568). Has the Gram-positive cell wall anchoring motif (Leu-Pro-X-Thr-Gly) at the carboxy-terminus, which is followed by a hydrophobic domain [Bonifait 2010]; Aalpha chain of fibrinogen + H2O -> ? [Bonifait 2011]; Gelatin + H2O -> ? [Bonifait 2011]; succinyl-Ala-Ala-Pro-Phe-p-nitroanilide + H2O -> succinyl-Ala-Ala-Pro-Phe + p-nitroaniline [Bonifait 2011]
Inhibitors (-) in Streptococcus suis: 4-(2-aminoethyl)-benzenesulfonyl fluoride [Bonifait 2011]; N-tosyl-L-phenylalanyl chloromethyl ketone [Bonifait 2011]
Function in Streptococcus suis: physiological function (is involved in Streptococcus suis virulence) [Bonifait 2010]
Localisation in Streptococcus suis: cell surface [Bonifait 2010]
Variants in Streptococcus suis: G6G (possesses a single Tn917 insertion, is devoid of subtilisin-like proteinase activity, has longer generation times and is more susceptible to killing by whole blood than the wild-type) [Bonifait 2010]; M3G (possesses a single Tn917 insertion, is devoid of subtilisin-like proteinase activity, has longer generation times and is more susceptible to killing by whole blood than the wild-type) [Bonifait 2010]
Molecular weight in Streptococcus suis: 169600 Da (sequence analysis) [Bonifait 2010]; 170000 Da (SDS-PAGE) [Bonifait 2011]
pH optimum in Streptococcus suis: 7 [Bonifait 2011]
pH range in Streptococcus suis: 6-9 (protease activity decreases significantly below pH 6 and above pH 9) [Bonifait 2011]
Temperature optimum in Streptococcus suis: 37 °C (assay at) [Bonifait 2011]
Temperature range in Streptococcus suis: 25-37 °C [Bonifait 2011]
Thermal stability in Streptococcus suis: 37 °C (relatively unstable when incubated at 37°C for 18 h (80% reduction)) [Bonifait 2011]; 45 °C (heating the recombinant protease at 45°C results in a 20% reduction of activity) [Bonifait 2011]; 65 °C (heating the recombinant protease at 65°C results in a 65% reduction of activity) [Bonifait 2011]; 100 °C (heating the recombinant protease at 100°C results in a total loss of activity) [Bonifait 2011]
Cloning in Streptococcus suis: cloned and expressed in Escherichia coli [Bonifait 2011]
Purification in Streptococcus suis: using ion-exchange chromatography, ultrafiltration and gel filtration [Bonifait 2011]
Names used in Streptococcus suis: subtilisin-like serine protease [Bonifait 2010]; Sspa [Bonifait 2011]; SSU0757 [Bonifait 2011]; subtilisin-like protease [Bonifait 2011]

References:
[Wong 2010] Wong, W.; Kennan, R.M.; Rosado, C.J.; Rood, J.I.; Whisstock, J.C.; Porter, C.J. Crystallization of the virulent and benign subtilisin-like proteases from the ovine footrot pathogen Dichelobacter nodosus (2010), Acta Crystallogr. Sect. F, 66, 289-293.
[Kurata 2010] Kurata, A.; Uchimura, K.; Kobayashi, T.; Horikoshi, K. Collagenolytic subtilisin-like protease from the deep-sea bacterium Alkalimonas collagenimarina AC40T (2010), Appl. Microbiol. Biotechnol., 86, 589-598.
[Bonifait 2010] Bonifait, L.; de la Cruz Dominguez-Punaro, M.; Vaillancourt, K.; Bart, C.; Slater, J.; Frenette, M.; Gottschalk, M.; Grenier, D. The cell envelope subtilisin-like proteinase is a virulence determinant for Streptococcus suis (2010), BMC Microbiol., 10, 42.
[Vartapetian 2011] Vartapetian, A.B.; Tuzhikov, A.I.; Chichkova, N.V.; Taliansky, M.; Wolpert, T.J. A plant alternative to animal caspases: subtilisin-like proteases (2011), Cell Death Differ., 18, 1289-1297.
[Wong 2011] Wong, W.; Wijeyewickrema, L.C.; Kennan, R.M.; Reeve, S.B.; Steer, D.L.; Reboul, C.; Smith, A.I.; Pike, R.N.; Rood, J.I.; Whisstock, J.C.; Porter, C.J. The S1 pocket of a bacterial derived subtilisin-like protease underpins effective tissue destruction (2011), J. Biol. Chem., 286, 42180-42187.
[Kennan 2010] Kennan, R.; Wong, W.; Dhungyel, O.; Han, X.; Wong, D.; Parker, D.; Rosado, C.; Law, R.; McGowan, S.; Reeve, S.; Levina, V.; Powers, G.; Pike, R.; Bottomley, S.; Ian Smith, A.; Marsh, I.; Whittington, R.; Whisstock, J.; Porter, C.; Rood, J. The subtilisin-like protease AprV2 is required for virulence and uses a novel disulphide-tethered exosite to bind substrates (2010), PLoS Pathog., 6, e1001210.
[Bonifait 2011] Bonifait, L.; Vaillancourt, K.; Gottschalk, M.; Frenette, M.; Grenier, D. Purification and characterization of the subtilisin-like protease of Streptococcus suis that contributes to its virulence (2011), Vet. Microbiol., 148, 333-340.
[Juntunen 2015a] Juntunen, K.; Mäkinen, S.; Isoniemi, S.; Valtakari, L.; Pelzer, A.; Jänis, J.; Paloheimo, M. A new subtilase-like protease deriving from Fusarium equiseti with high potential for industrial applications (2015), Appl. Biochem. Biotechnol., 177, 407-430.
[Jakob 2013] Jakob, F.; Martinez, R.; Mandawe, J.; Hellmuth, H.; Siegert, P.; Maurer, K.H.; Schwaneberg, U. Surface charge engineering of a Bacillus gibsonii subtilisin protease (2013), Appl. Microbiol. Biotechnol., 97, 6793-6802.
[Martinez 2015] Martinez, D.E.; Borniego, M.L.; Battchikova, N.; Aro, E.M.; Tyystjaervi, E.; Guiamet, J.J. SASP, a senescence-associated subtilisin protease, is involved in reproductive development and determination of silique number in Arabidopsis (2015), J. Exp. Bot., 66, 161-174.
[Juntunen 2015b] Juntunen, K.; Maekinen, S.; Isoniemi, S.; Valtakari, L.; Pelzer, A.; Jaenis, J.; Paloheimo, M. A new subtilase-like protease deriving from Fusarium equiseti with high potential for industrial applications (2015), Appl. Biochem. Biotechnol., 177, 407-430 .
[Li 2015] Li, D.H.; Xi, H.; Yu, X.B.; Cai, Y.P. Molecular cloning and characterization of a subtilisin-like protease from Arabidopsis thaliana (2015), Genet. Mol. Res., 14, 16535-16545 .
[Qoura 2015] Qoura, F.; Kassab, E.; Reisse, S.; Antranikian, G.; Brueck, T. Characterization of a new, recombinant thermo-active subtilisin-like serine protease derived from Shewanella arctica (2015), J. Mol. Catal. B, 116, 16-23 .